PWP2: innate immunity interactions
Curated in InnateDB. Organism: Homo sapiens.

- EED interacts with PWP2 (physical association). anti bait coimmunoprecipitation, epithelial cell, prostate gland, PMID 24457600; affinity chromatography technology, PMID 24457600
- RNF2 interacts with PWP2 (physical association). anti bait coimmunoprecipitation, epithelial cell, prostate gland, PMID 24457600; affinity chromatography technology, PMID 24457600